Module: dTDP-D-Fuc4NAc biosynthesis, Glc-1P => dTDP-D-Fuc4NAc
KEGG module M01025
Class: Pathway modules > Glycan metabolism > Nucleotide sugar biosynthesis

## Reaction steps
1) D-Glucose 1-phosphate => dTDP-glucose. dTTP + D-Glucose 1-phosphate <=> Diphosphate + dTDP-glucose (R02328, EC 2.7.7.24); catalysed by glucose-1-phosphate thymidylyltransferase (rfbA, rmlA, K00973). Genes: E. coli rfbA, rffH.
2) dTDP-glucose => dTDP-4-oxo-6-deoxy-D-glucose. dTDP-glucose <=> dTDP-4-oxo-6-deoxy-D-glucose + H2O (R06513, EC 4.2.1.46); catalysed by dTDP-glucose 4,6-dehydratase (rfbB, rmlB, K01710). Genes: human TGDS; E. coli rfbB, rffG.
3) dTDP-4-oxo-6-deoxy-D-glucose => dTDP-4-amino-4,6-dideoxy-D-galactose. dTDP-4-amino-4,6-dideoxy-D-galactose + 2-Oxoglutarate <=> dTDP-4-oxo-6-deoxy-D-glucose + L-Glutamate (R04438, EC 2.6.1.59); catalysed by dTDP-4-amino-4,6-dideoxygalactose transaminase (wecE, rffA, K02805). Genes: E. coli wecE.
4) dTDP-4-amino-4,6-dideoxy-D-galactose => dTDP-4-acetamido-4,6-dideoxy-alpha-D-galactose. Acetyl-CoA + dTDP-4-amino-4,6-dideoxy-D-galactose <=> CoA + dTDP-4-acetamido-4,6-dideoxy-alpha-D-galactose (R10142, EC 2.3.1.210); catalysed by dTDP-4-amino-4,6-dideoxy-D-galactose acyltransferase (rffC, wecD, K16704). Genes: E. coli rffC.

## Required orthologs, block by block
1) glucose-1-phosphate thymidylyltransferase (rfbA, rmlA, K00973)
2) dTDP-glucose 4,6-dehydratase (rfbB, rmlB, K01710)
3) dTDP-4-amino-4,6-dideoxygalactose transaminase (wecE, rffA, K02805)
4) dTDP-4-amino-4,6-dideoxy-D-galactose acyltransferase (rffC, wecD, K16704)

## Logical definition
K00973 K01710 K02805 K16704

## Organisms with the complete set
670 genomes: Bacteria 670
Including Escherichia coli K-12 MG1655

## Pathways
O-Antigen nucleotide sugar biosynthesis (map00541)
Metabolic pathways (map01100)
Biosynthesis of nucleotide sugars (map01250)

## Reaction modules
RM043  Transamination and N-acetylation in deoxysugar biosynthesis

## References
Kuhn HM et al. ECA, the enterobacterial common antigen. FEMS Microbiol Rev 4:195-222 (1988) PMID:3078744
Ramos-Morales F et al. Role for Salmonella enterica enterobacterial common antigen in bile resistance and virulence. J Bacteriol 185:5328-32 (2003) doi:10.1128/JB.185.17.5328-5332.2003
